PI3K/Akt/mTOR pathway
mTOR Pathway in Gastroenteropancreatic Neuroendocrine Tumor (GEP-NETs). Sara Zanini, et al. Front Endocrinol (Lausanne). 2020;11:562505. PMC7701056, F1

The PI3K/Akt/mTOR pathway. Following growth factors stimulation and subsequent activation of RTKs and GPCRs, PI3K is recruited to the plasma membrane directly or through adaptor protein and phosphorylated PIP2 producing PIP3, which recruits and activates PDK1. Akt activation is mediated by PDK1 on T308 and by mTORC2 complex on S473. Akt controls the activity of mTORC1 inactivating the GTPase activity of the TSC1/TSC2 complex toward the mTORC1 activator Rheb. mTORC1 activation induces protein synthesis via p70S6K and 4EBP1. The tumor suppressor gene PTEN acts on this pathway antagonizing the PI3K action on PIP3.

Possible Homo sapiens genes, matched automatically to the figure's text: PTEN, PDK1, PDK2, DEPTOR, RHEB, TSC1, TSC2
